Alk (MGI:MGI:103305)
Organism: Mus musculus
Type: Gene Ontology causal activity model

Annotated activities:
- Alk acts causally upstream of or within response to environmental enrichment [mutant phenotype: PMID 17487225]
- Alk acts causally upstream of or within adult behavior [mutant phenotype: PMID 17487225]
- Alk acts causally upstream of or within protein autophosphorylation [sequence orthology: GO_REF:0000008]
- Alk acts causally upstream of or within regulation of cell population proliferation [mutant phenotype: PMID 17487225]
- Alk acts causally upstream of or within brain development [mutant phenotype: PMID 17487225]
- Alk acts causally upstream of or within response to stress [mutant phenotype: PMID 17487225]
- Alk acts causally upstream of or within hippocampus development [mutant phenotype: PMID 17487225]
- Alk acts causally upstream of or within swimming behavior [mutant phenotype: PMID 17487225]
- Alk acts causally upstream of or within regulation of dopamine receptor signaling pathway [mutant phenotype: PMID 17487225]
- Alk has protein tyrosine kinase activity [sequence orthology: GO_REF:0000008]
- Alk has transmembrane receptor protein tyrosine kinase activity [sequence similarity: PMID 9053841]
Other statements:
- Alk (located in axon) [sequence orthology: GO_REF:0000008]
- Alk (located in cell body) [sequence orthology: GO_REF:0000008]
- Alk (located in plasma membrane) [sequence orthology: GO_REF:0000008]
- Alk (located in plasma membrane) [sequence orthology: PMID 9174053]
- Alk (part of protein-containing complex) [sequence orthology: PMID 23382219]